STING1
Organism: Homo sapiens
Identifier: Q86WV6
Protein name: Stimulator of interferon genes protein

Regulation collected from pathway and interaction resources:
TBK1 (Serine/threonine-protein kinase TBK1) activates STING1 [BioGRID, ELM, HINT, InnateDB, IntAct, PhosphoSite, REACH, SIGNOR, Sparser, dbPTM, iPTMnet; PMID 29899553, 33723219, 30842653, 31118511, 18724357, 18818105, 19416887, 19433799, 21074459, 21903422, 23542348, 24622840, 22394562, 26199418, 22579474, 24119841, 33789998, 33906974, 34799452, 24929887, 25254379, 25815785, 27857881, 27863906, 29202128, 29241549, 30018345, 30193098, 30321235, 30499584, 31810986, 32532954, 32690950, 32753499, 32962465, 33133062, 33833439, 34099821, 34135889, 34142033, 34471404, 34659260, 34926445]
ULK1 (Serine/threonine-protein kinase ULK1) inhibits STING1 [InnateDB, PhosphoSite, REACH, SIGNOR, Sparser, iPTMnet; PMID 24119841, 24929887, 25254379, 25800355, 25815785, 26867174, 28176788, 29312299, 30332964, 30989105, 32581130, 33133062, 34078874, 34099821]
MAVS (Mitochondrial antiviral-signaling protein) activates STING1 [HINT, InnateDB, IntAct, KEGG, SIGNOR, Wang; PMID 18724357, 18818105, 19416887, 20019757, 20080758, 22000020, 22312431, 22844514, 22911572, 23542348, 24622840]
SRC (Proto-oncogene tyrosine-protein kinase Src) acts on STING1 [PhosphoSite; PMID 31527250, 32926474, 34933455]
IFI16 (Gamma-interferon-inducible protein 16) activates STING1 [HINT, InnateDB, KEGG; PMID 20890285, 31665637]
TRIM56 (E3 ubiquitin-protein ligase TRIM56) activates STING1 [InnateDB, SIGNOR; PMID 25505063, 21074459]
ULK2 (Serine/threonine-protein kinase ULK2) acts on STING1 [PhosphoSite, REACH, Sparser; PMID 24119841, 29312299]
DDX41 (Probable ATP-dependent RNA helicase DDX41) activates STING1 [KEGG, SIGNOR; PMID 25704810]
EGFR (Epidermal growth factor receptor) acts on STING1 [PhosphoSite, REACH, Sparser; PMID 34933455]
MAP3K7 (Mitogen-activated protein kinase kinase kinase 7) activates STING1 [SIGNOR; PMID 37832545]
MUL1 (Mitochondrial ubiquitin ligase activator of NFKB 1) activates STING1 [SIGNOR; PMID 28763789]
PPM1A (Protein phosphatase 1A) inhibits STING1 [SIGNOR; PMID 25815785]
RNF26 (E3 ubiquitin-protein ligase RNF26) activates STING1 [SIGNOR; PMID 25254379]
RNF5 (E3 ubiquitin-protein ligase RNF5) inhibits STING1 [BioGRID, InnateDB, SIGNOR; PMID 19285439]
TRIM7 (E3 ubiquitin-protein ligase TRIM7) inhibits STING1 [SIGNOR; PMID 32126128]
USP21 (Ubiquitin carboxyl-terminal hydrolase 21) inhibits STING1 [SIGNOR; PMID 28254948]
Signalling regulators without a cited paper, each activates STING1: ARF1 [KEGG-MEDICUS]
CREB1 (Cyclic AMP-responsive element-binding protein 1) induces transcription of STING1 [Pavlidis2021; PMID 27835584]
MYC (Myc proto-oncogene protein) induces transcription of STING1 [Pavlidis2021; PMID 27835584]
Ubiquitination at Lys150 by RNF5 [SIGNOR; PMID 19285439]
Ubiquitination at Lys224 by MUL1 [SIGNOR; PMID 28763789]
Phosphorylation at Tyr245 by EGFR [PhosphoSite, REACH, Sparser; PMID 34933455]; SRC [PhosphoSite]
Phosphorylation at Ser355 by MAP3K7 [SIGNOR; PMID 37832545]
Dephosphorylation at Ser358 by PPM1A [SIGNOR; PMID 25815785]
Phosphorylation at Ser358 by TBK1 [PhosphoSite, REACH, SIGNOR, Sparser, dbPTM; PMID 18818105, 22394562, 22579474, 24929887, 25254379, 25815785]
Phosphorylation at Ser366 by TBK1 [PhosphoSite, REACH, Sparser; PMID 25815785, 27857881, 27863906, 29202128, 29241549, 30018345, 30193098, 30321235, 30499584, 31810986, 32532954, 32690950, 32753499, 32962465, 33133062, 33833439, 34099821, 34135889, 34142033, 34471404, 34659260, 34926445]; ULK1 [PhosphoSite, REACH, SIGNOR, Sparser; PMID 24119841, 24929887, 25254379, 25800355, 25815785, 26867174, 28176788, 29312299, 30332964, 30989105, 32581130, 33133062, 34078874, 34099821]; ULK2 [PhosphoSite, REACH, Sparser; PMID 24119841, 29312299]
Binding partners, no direction known: RIGI [HINT, InnateDB; PMID 18724357, 18818105, 22312431]; STAT6 [InnateDB, IntAct, Lit-BM-17; PMID 22000020]; STING1 [DIP, HINT, InnateDB, IntAct; PMID 19433799, 22728658, 22728659, 22728660, 18818105, 21074459, 22312431, 22579474, 22705373, 23542348, 23910378, 25199835, 27302953, 30405246, 30655953, 30842659, 31475926, 31715099, 32820094, 32820126, 33522135, 35388221, 35595822, 36201304, 36513640, 37086726, 37379839, 37536341, 37828400]; SURF4 [HINT, InnateDB, IntAct; PMID 21903422, 29251827]

Intercellular roles and location: intracellular, plasma membrane, receptor, transmembrane
SIGNOR pathways: COVID-19 Causal Network; Innate Immune Response; SARS-CoV INNATE RESPONSE TO dsRNA